Kdo transfer to lipid IVA (E. coli)

Source: MetaCyc pathway diagram

Processes:
1. lipid IVA + CMP-Kdo => H+ + α-Kdo-(2→6)-lipid IVA + CMP
   catalysed by: WaaA; GseA; WaaA [plasma membrane] (inhibited by synthetic E. coli lipid A [plasma membrane], α-Kdo-(2->4)-α-Kdo-(2->6)-lipid IVA [plasma membrane], polymyxin B1 [plasma membrane], lipid A disaccharide [plasma membrane], R. sphaeroides lipid A [plasma membrane], α-D-Kdo-(2→4)-α-D-Kdo-(2→6)-lipid A [plasma membrane], lipid IVB [plasma membrane])
2. CMP-Kdo + α-Kdo-(2→6)-lipid IVA => α-Kdo-(2->4)-α-Kdo-(2->6)-lipid IVA + H+ + CMP
   catalysed by: WaaA [plasma membrane] (inhibited by α-D-Kdo-(2→4)-α-D-Kdo-(2→6)-lipid A [plasma membrane], lipid IVB [plasma membrane], lipid A disaccharide [plasma membrane], tetraacyldisaccharide 4-phosphate [plasma membrane], α-Kdo-(2->4)-α-Kdo-(2->6)-lipid IVA [plasma membrane], synthetic E. coli lipid A [plasma membrane], R. sphaeroides lipid A [plasma membrane], polymyxin B1 [plasma membrane]); GseA; WaaA

Identifier: KDOSYN-PWY
